Reaction: an electron-transfer quinol (MNXM162252) + NH4(+) (MNXM729302) + a 2-oxo acid = an electron-transfer quinone (MNXM2824) + a D-alpha-amino acid (MNXM774) + H2O (WATER)
Not balanced or not checked.
Compounds:
- an electron-transfer quinol (MNXM162252; metacycM:ETR-Quinols), C6H2O2*4, charge 0, SMILES [*]C1=C([*])C(O)=C([*])C([*])=C1O
- NH4(+) (MNXM729302; chebi:28938), H4N, charge 1, SMILES [H][N+]([H])([H])[H]
- a 2-oxo acid (named as in the source reaction)
- an electron-transfer quinone (MNXM2824; metacycM:ETR-Quinones), C6O2*4, charge 0, SMILES [*]C1=C([*])C(=O)C([*])=C([*])C1=O
- a D-alpha-amino acid (MNXM774; chebi:59871), C2H4NO2*, charge 0, SMILES [*][C@@H]([NH3+])C(=O)[O-]
- H2O (WATER; mnx:WATER), H2O, charge 0, SMILES [H]O[H]

The same reaction in each source database:
- MetaCyc: an electron-transfer quinone + H2O + a D-amino acid => an electron-transfer quinol + a 2-oxo carboxylate + ammonium

Names: D-amino acid dehydrogenase (quinone)
EC numbers: 1.4.5.1 (D-amino acid dehydrogenase (quinone))
Source identifiers: MetaCyc RXN-11193
MetaNetX MNXR116772
